Organism: Homo sapiens
Source: CollecTRI2
Regulator class: DNA-binding transcription factor
Content: signed links from curated resources and from text mining of abstracts (ExTRI2); counts in brackets are statements of an increase or a decrease

Activated targets (31):
- AFP (alpha fetoprotein): ExTRI2 (4 up, 0 down); PMID 33368532, 26773721
- ALB (albumin): ExTRI2 (2 up, 0 down); PMID 26773721, 27044799
- APOA1 (apolipoprotein A1): ExTRI2 (2 up, 0 down); PMID 31291759
- CDH15 (cadherin 15): Pavlidis2021; PMID 25225406
- CDX2 (caudal type homeobox 2): ExTRI2; PMID 11875002
- CIDEA (cell death inducing DFFA like effector a): Pavlidis2021; PMID 25225406
- COX4I2 (cytochrome c oxidase subunit 4I2): Pavlidis2021; PMID 25225406
- CYP2C18 (cytochrome P450 family 2 subfamily C member 18): ExTRI2 (2 up, 0 down); PMID 15130783
- CYP2C19 (cytochrome P450 family 2 subfamily C member 19): ExTRI2, DoRothEA_A (3 up, 0 down); PMID 15130783, 19702536
- CYP2C8 (cytochrome P450 family 2 subfamily C member 8): ExTRI2, DoRothEA_A (2 up, 0 down); PMID 15130783
- CYP2C9 (cytochrome P450 family 2 subfamily C member 9): ExTRI2, DoRothEA_A (2 up, 0 down); PMID 15130783
- CYP3A4 (cytochrome P450 family 3 subfamily A member 4): ExTRI2, TRRUST (2 up, 0 down); PMID 19706729, 12695546, 17305497, 19934400
- G6PC1 (glucose-6-phosphatase catalytic subunit 1): ExTRI2 (3 up, 0 down); PMID 9369482
- HGF (hepatocyte growth factor): ExTRI2; PMID 10508906
- HINT1 (histidine triad nucleotide binding protein 1): ExTRI2 (4 up, 0 down); PMID 37955610
- HNF1A (HNF1 homeobox A): ExTRI2 (2 up, 0 down); PMID 33368532
- MMP13 (matrix metallopeptidase 13): ExTRI2; PMID 22595668
- MUC5AC (mucin 5AC, oligomeric mucus/gel-forming): ExTRI2; PMID 28255028
- MUC5B (mucin 5B, oligomeric mucus/gel-forming): ExTRI2; PMID 28255028
- MYC (MYC proto-oncogene, bHLH transcription factor): ExTRI2 (2 up, 0 down); PMID 33368532
- PCNA (proliferating cell nuclear antigen): ExTRI2; PMID 38023606
- PDGFRA (platelet derived growth factor receptor alpha): ExTRI2 (2 up, 0 down); PMID 28379539
- PPARG (peroxisome proliferator activated receptor gamma): ExTRI2 (2 up, 0 down); PMID 23798556
- PPARGC1A (PPARG coactivator 1 alpha): ExTRI2, Pavlidis2021; PMID 25225406
- SLCO1B1 (solute carrier organic anion transporter family member 1B1): ExTRI2; PMID 33361765
- SLCO1B3 (solute carrier organic anion transporter family member 1B3): ExTRI2; PMID 33361765
- SMAD7 (SMAD family member 7): ExTRI2; PMID 37955610
- SREBF1 (sterol regulatory element binding transcription factor 1): ExTRI2; PMID 33548387
- TAT (tyrosine aminotransferase): ExTRI2, TFactS (2 up, 0 down); PMID 11398193, 9632808
- TF (transferrin): ExTRI2 (2 up, 0 down); PMID 9632808, 27044799
- UCP1 (uncoupling protein 1): Pavlidis2021; PMID 25225406

Repressed targets (20):
- CYP17A1 (cytochrome P450 family 17 subfamily A member 1): ExTRI2 (0 up, 2 down); PMID 33763129, 7208974
- CCN2 (cellular communication network factor 2): ExTRI2; PMID 28358366
- SLC2A2 (solute carrier family 2 member 2): ExTRI2, GEREDB (1 up, 1 down); PMID 11546810, 35603482, 11717395
- NANOG (Nanog homeobox): ExTRI2; PMID 26773721
- FOXA1 (forkhead box A1): ExTRI2 (2 up, 1 down); PMID 30944629, 9632808
- STAR (steroidogenic acute regulatory protein): ExTRI2 (0 up, 3 down); PMID 33763129, 7208974
- ACTG2 (actin gamma 2, smooth muscle): ExTRI2; PMID 28358366
- IKBKE (inhibitor of nuclear factor kappa B kinase subunit epsilon): ExTRI2, NTNU Curated (0 up, 2 down); PMID 24392884
- TLR3 (toll like receptor 3): ExTRI2; PMID 24392884
- NOX4 (NADPH oxidase 4): ExTRI2 (1 up, 4 down); PMID 24392026, 22659429
- BECN1 (beclin 1): ExTRI2; PMID 32768436
- FOXA2 (forkhead box A2): ExTRI2 (2 up, 1 down); PMID 30944629, 9632808
- IFIH1 (interferon induced with helicase C domain 1): ExTRI2; PMID 24392884
- NR4A1 (nuclear receptor subfamily 4 group A member 1): ExTRI2 (0 up, 4 down); PMID 33763129, 7208974
- HHEX (hematopoietically expressed homeobox): ExTRI2; PMID 17580084
- ZFHX3 (zinc finger homeobox 3): ExTRI2 (0 up, 2 down); PMID 33368532
- ESR1 (estrogen receptor 1): ExTRI2; PMID 28645613
- RIGI (RNA sensor RIG-I): ExTRI2; PMID 24392884
- CYP11A1 (cytochrome P450 family 11 subfamily A member 1): ExTRI2; PMID 7208974
- PKM (pyruvate kinase M1/2): ExTRI2 (2 up, 1 down); PMID 35764883

Targets with no sign in the literature, given a positive sign by the database's default rules (10):
- CYP2A13 (cytochrome P450 family 2 subfamily A member 13): ExTRI2; PMID 15539409
- PER1 (period circadian regulator 1): ExTRI2; PMID 33548387
- CEBPA (CCAAT enhancer binding protein alpha): HTRI, NTNU Curated; PMID 19074951
- SLC28A1 (solute carrier family 28 member 1): ExTRI2; PMID 17187757
- CYP3A7 (cytochrome P450 family 3 subfamily A member 7): ExTRI2, TRRUST; PMID 19706729
- SLC28A2 (solute carrier family 28 member 2): ExTRI2, GEREDB; PMID 17187757
- PKLR (pyruvate kinase L/R): ExTRI2; PMID 11717395
- CEBPB (CCAAT enhancer binding protein beta): ExTRI2; PMID 38023606
- C4BPB (complement component 4 binding protein beta): TFactS
- KLF4 (KLF transcription factor 4): ExTRI2; PMID 15825076

Regulator: FOXA3 (forkhead box A3)
